Pathway figure: Moderate Intensity Aerobic Exercise Potential Favorable Effect Against COVID-19: The Role of Renin-Angiotensin System and Immunomodulatory Effects
Paper: Moderate Intensity Aerobic Exercise Potential Favorable Effect Against COVID-19: The Role of Renin-Angiotensin System and Immunomodulatory Effects. Hamid Arazi, et al. Front Physiol. 2021;12:747200. PMC8634264, F2
Possible Homo sapiens genes, matched automatically to the figure's text: KEAP1, ACE2, TMPRSS2
Possible Mus musculus genes, matched automatically to the figure's text: Keap1, Fndc5, Ace2, Tmprss2

Caption: Schematic representation of the main molecular pathways activated by SARS-CoV-2 and aerobic physical exercise and their respective consequences. On the right of the panel, the SARS-CoV-2 is shown, which relies upon ACE2 and TMPRSS2 to enter the host cells. SARS-CoV-2 upregulates the expression of ACE1/Ang-II/AT1R and inhibits the MasR which results in exacerbating inflammatory response. Contrarily, a shifted RAS balance toward the ACE2/Ang 1–7/Mas receptor axis after aerobic physical exercise was a reason for defensive outcomes. Furthermore, exercise activates PGC-1α-FNDC5/Irisin pathway. Irisin play an important role in anti-inflammatory pathways including Nrf2. Nrf2 results in transformation of cells subject to oxidative stress. In normal circumstances, Nrf2 is placed in the cytoplasm bound to its Keap1, which is its inhibitor. When ROS caused by exercise is available, the Keap1 and Nrf2 connection detaches and Nrf2 moves to the nucleus, where it arouses the antioxidant and anti-inflammatory activity. MIAE, Moderate intensity aerobic exercise; ACE2, Angiotensin converting enzyme2; Ang II, Angiotensin II; Ang 1–7, Angiotensin 1–7; AT1R, Angiotensin II receptor type 1; MAS R, Mas receptor; ROS, Reactive Oxygen Species; FNDC5, fibronectin type III domain-containing protein 5; PGC-1α, Peroxisome proliferator-activated receptor gamma coactivator 1-alpha; TMPRSS2, Transmembrane serine protease 2; Nrf2, nuclear factor erythroid 2–related factor 2; KEAP1, Kelch-like ECH-associated protein 1.
